Known functional interactions between Notch and PD-1/PD-L1 pathways
Notch Signaling and PD-1/PD-L1 Interaction in Hepatocellular Carcinoma: Potentialities of Combined Therapies. Annapaola Montagner, et al. Biomolecules. 2024 Dec;14(12). PMC11674819, F3

Schematic representation of the known functional interactions between Notch and PD-1/PD-L1 pathways. Notch signaling regulates the expression of PD-1 in CD8+ T lymphocytes, promoting PDCD1 transcription (depicted by the red arrow) by the direct interaction of the NICD-CSL complex with the PDCD1 promoter. In tumor cells, the Notch pathway determines the upregulation of PD-L1 ligand expression (red arrow). However, the exact mechanism of regulation needs to be elucidated further. Figure created with BioRender.com

Candidate Homo sapiens genes, from OCR of the figure and alias matching: NOTCH1, NOTCH2, NOTCH3, NOTCH4, CD8A, CD8B, PDCD1, RPL17, CD274
